Relations of Homo sapiens LINC02227 in Comparative Toxicogenomics Database, through Pathway Commons

LINC02227 is affected by aflatoxin B1 [PMID 30157460]; benzo[a]pyrene [PMID 30157460]; benzo[e]pyrene [PMID 30157460]; methapyrilene [PMID 30157460].